Pathway: 1,4-dihydroxy-2-naphthoate biosynthesis
Organism: Mycobacterium sp. (strain MCS)

Class: Quinol/quinone metabolism

Sub-pathway: 1,4-dihydroxy-2-naphthoate from chorismate
Step 2 of 7: 2-succinyl-5-enolpyruvyl-6-hydroxy-3-cyclohexene-1-carboxylate synthase, gene menD (Mmcs_0751), UniProt Q1BE13, EC 2.2.1.9
  isochorismate + 2-oxoglutarate + H(+) = 5-enolpyruvoyl-6-hydroxy-2-succinyl-cyclohex-3-ene-1-carboxylate + CO2 [RHEA:25593]
  Cofactors: Mg(2+), Mn(2+), thiamine diphosphate
  Evidence for the pathway: by sequence model
